Ligand: RV6153
Type: synthetic organic

Targets:
phosphatidylinositol-4,5-bisphosphate 3-kinase catalytic subunit alpha [PIK3CA] (inhibitor, inhibition; pIC50 4.9; human)
phosphatidylinositol-4,5-bisphosphate 3-kinase catalytic subunit beta [PIK3CB] (inhibitor, inhibition; pIC50 5.3; human)
phosphatidylinositol-4,5-bisphosphate 3-kinase catalytic subunit delta [PIK3CD] (inhibitor, inhibition; pIC50 8.6; human)
phosphatidylinositol-4,5-bisphosphate 3-kinase catalytic subunit gamma [PIK3CG] (inhibitor, inhibition; pIC50 7.6; human)